EC 4.6.1.21: Enterobacter ribonuclease (BRENDA)

Protein:
- Enterobacter sp., Enterobacter cloacae, Enterobacter cloacae ATCC 13047 [Krishna 1973, Karpetsky 1980, Frank 1976, Marotta 1973, Levy 1971, Levy 1970, Beck 2014]

Natural substrates and products:
- the CdiA-CTECL toxin has 16S rRNase activity; Enterobacter cloacae, Enterobacter cloacae ATCC 13047 [Beck 2014]
- RNA + H2O -> nucleoside 3'-phosphates and 3'-phosphooligonucleotides and 2',3'-cyclic phosphates (preferential cleavage at CpA); Enterobacter sp. [Karpetsky 1980, Frank 1976, Marotta 1973, Levy 1971, Levy 1970]

Substrates and products:
- not: homopolymers of A, U or G; Enterobacter sp. [Karpetsky 1980]

Metals and ions:
- Ca2+ (stimulating); Enterobacter sp. [Frank 1976]
- Cd2+ (reverses EDTA- and o-phenanthroline-induced inhibition); Enterobacter sp. [Levy 1970]
- Co2+ (reverses EDTA- and o-phenanthroline-induced inhibition); Enterobacter sp. [Levy 1970]
- Co2+ (reverses poly(A)-induced inhibition); Enterobacter sp. [Karpetsky 1980]
- Mg2+ (reverses EDTA- and o-phenanthroline-induced inhibition); Enterobacter sp. [Levy 1970]
- Mg2+ (reverses poly(A)-induced inhibition at a concentration of 0.05 mM); Enterobacter sp. [Karpetsky 1980]
- Mg2+ (stimulating); Enterobacter sp. [Frank 1976]
- Mn2+ (reverses EDTA- and o-phenanthroline-induced inhibition); Enterobacter sp. [Levy 1970]
- Ni2+ (inhibitory even at low concentrations); Enterobacter sp. [Karpetsky 1980]

Activators (+):
- putrescine (enhances activity against poly(C) and yeast RNA); Enterobacter sp. [Frank 1976]
- spermidine (enhances activity against poly(C) and yeast RNA, reverses inhibition by poly(G) by removal of inhibitor from the enzymes surface); Enterobacter sp. [Frank 1976]
- spermine (enhances activity against poly(C) and yeast RNA, reverses inhibition by poly(G) by removal of inhibitor from the enzymes surface); Enterobacter sp. [Frank 1976]

Inhibitors (-):
- CdiA-CT toxins are specifically neutralized by cognate CdiI immunity proteins to protect toxin-producing cells from autoinhibition; Enterobacter cloacae [Beck 2014]
- EDTA (inhibition after enzyme dialysis against 0.001 M EDTA); Enterobacter sp. [Levy 1970]
- Ni2+; Enterobacter sp. [Karpetsky 1980]
- o-phenanthroline (inhibition after enzyme dialysis against 0.001 M o-phenanthroline); Enterobacter sp. [Levy 1970]
- Poly(A); Enterobacter sp. [Frank 1976]
- Poly(A) (rRNA-linked poly(A) is a more effective inhibitor than the free homopolymer, inhibition reversable by high ionic strength); Enterobacter sp. [Karpetsky 1980]
- Poly(G) (inhibition at a concentration of 0.25 nM is complete); Enterobacter sp. [Frank 1976]

Function:
- the three-dimensional structure of enzyme CdiA-CTECL reveals similarity to the C-terminal nuclease domain of colicin E3. The resolved C-terminal domain of enzyme CdiA-CTECL consists of an N-terminal alpha helix, followed by a twisted five-stranded antiparallel beta sheet. The domain contains two long loops, L2 and L4, which connect beta1 to beta2 and beta3 to beta4, respectively; Enterobacter cloacae [Beck 2014]
- physiological function (the 16S rRNase enzyme is a contact-dependent growth inhibition toxin unvolved in inter-bacterial competition. CdiA-CTECL cleaves 16S rRNA in vivo to inhibit cell growth, overview); Enterobacter cloacae [Beck 2014]

Localisation:
- ribosome; Enterobacter sp. [Krishna 1973]

Molecular weight:
- 24300-25500 Da (gel filtration, MW depending on purification procedure); Enterobacter sp. [Levy 1971]
- 28500-31500 Da (sucrose density gradient centrifugation, MW depending on purification procedure); Enterobacter sp. [Levy 1971]

pH optimum:
- 7-8; Enterobacter sp. [Levy 1970]

pH range:
- 5.5 (no activity below, poly(C)); Enterobacter sp. [Levy 1970]

Thermal stability:
- 100 °C (for 15 min, total loss of activity); Enterobacter sp. [Levy 1971]
- 55 °C (for 15 min, 100% activity); Enterobacter sp. [Levy 1971]
- 65 °C (for 15 min, 78-80% activity depending on purification procedure); Enterobacter sp. [Levy 1971]
- 75 °C (for 15 min, 53-57% activity depending on purification procedure); Enterobacter sp. [Levy 1971]
- 85 °C (for 15 min, 18-20% activity depending on purification procedure); Enterobacter sp. [Levy 1971]

Storage:
- -15°C, stable, withstands freezing and thawing; Enterobacter sp. [Levy 1970]
- -196°C, stable, withstands freezing and thawing; Enterobacter sp. [Levy 1970]
- -20°C; Enterobacter sp. [Frank 1976]
- -20°C, 0.1 mg protein per ml Tris-HCL elution buffer, stable for about 3 weeks; Enterobacter sp. [Levy 1971]
- -20°C, lyophilized enzyme, stable for about 3 weeks; Enterobacter sp. [Levy 1971]

Cloning:
- cloning of cdiA-CTECL under the control of an arabinose-inducible promoter and expression in Escherichia coli, which leads to growth inhibition of the bacterial cells; Enterobacter cloacae [Beck 2014]

Application:
- analysis; Enterobacter sp. [Frank 1976, Marotta 1973, Levy 1971, Levy 1970]

Names used:
- CdiA-CT toxin; Enterobacter cloacae [Beck 2014]

References:
[Krishna 1973] Krishna, R.V.; Ko, T.S.; Meyhack, B.; Apirion, D. On the localization of ribonucleases in bacteria (1973), FEBS Lett., 29, 105-108.
[Karpetsky 1980] Karpetsky, T.P.; Shriver, K.K.; Levy, C.C.; J. Biol. Chem. 255, 2713-2721 (1980) Covalent linkage of poly(A) to RNA produces a molecule altered in both structure and susceptibility to ribonuclease-mediated hydrolysis
[Frank 1976] Frank, J.J.; Hawk, I.A.; Levy, C.C. Peptides isolated from Enterobacter nuclease as potential polyamine binding sites (1976), Biochim. Biophys. Acta, 432, 369-380.
[Marotta 1973] Marotta, C.A.; Levy, C.C.; Weissmann, S.M.; Varricchio, F. Preferred sites of digestion of a ribonuclease from Enterobacter sp. in the sequence analysis of Bacillus stearothermophilus 5S ribonucleic acid (1973), Biochemistry, 12, 2901-2904.
[Levy 1971] Levy, C.C. Enterobacter ribonuclease. II. A reexamination of the enzymes specificity toward internucleotide linkages (1971), Biochim. Biophys. Acta, 246, 476-486.
[Levy 1970] Levy, C.C.; Goldman, P. Residue specificity of a ribonuclease which hydrolyzes polycytidylic acid (1970), J. Biol. Chem., 245, 3257-3262.
[Beck 2014] Beck, C.; Morse, R.; Cunningham, D.; Iniguez, A.; Low, D.; Goulding, C.; Hayes, C. CdiA from enterobacter cloacae delivers a toxic ribosomal RNase into target bacteria (2014), Structure, 22, 707-718.